VdoD, Cytochrome P450 (MITE MITE0000398; genpept UHY14094.1)

Cofactors: Heme

Reaction 1: hydroxylation. Hydroxylation of alkaloid scaffold in the viridicatol biosynthetic pathway.
  CN1C(=O)c2ccccc2NC(=O)C12OC2c1ccccc1 => CN1C(=O)c2ccccc2NC(=O)C12OC2c1cccc(O)c1 (meta hydroxylation of monoalkylated benzene ring of cyclopenin, to yield cyclopenol.) [intermediate]
  reaction SMARTS: [#6:1]1:[#6:5]:[#6:6]:[#6:4]2-[#7:10]-[#6:11](=[#8:20])-[#6:9]3(-[#8:21]-[#6:12]-3-[#6:13]3:[#6:17]:[#6:18]:[#6:16]:[#6:14]:[#6:15]:3)-[#7:8](-[#6:22])-[#6:7](=[#8:19])-[#6:2]:2:[#6:3]:1>>[#6:1]1:[#6:5]:[#6:6]:[#6:4]2-[#7:10]-[#6:11](=[#8:20])-[#6:9]3(-[#8:21]-[#6:12]-3-[#6:13]3:[#6:17]:[#6:18](-[#8]):[#6:16]:[#6:14]:[#6:15]:3)-[#7:8](-[#6:22])-[#6:7](=[#8:19])-[#6:2]:2:[#6:3]:1
  evidence: Heterologous expression; doi:10.1021/acs.orglett.1c03932

References: doi:10.1021/acs.orglett.1c03932